Regulation of MECP2 expression and activity

Organism: Homo sapiens
Source: Reactome R-HSA-9022692

Parent pathway: Transcriptional Regulation by MECP2

Transcription of the MECP2 gene is known to be regulated by methylation of the promoter and the first intron, but the responsible methyltransferases are not known (Nagarajan et al. 2008, Franklin et al. 2010, Liyanage et al. 2013).
Translation of MECP2 mRNA is negatively regulated by the microRNA miR-132. Transcription of miR-132 is regulated by BDNF signaling, through an unknown mechanism (Klein et al. 2007, Su et al. 2015).
Binding of MECP2 to other proteins and to DNA is regulated by posttranslational modifications, of which phosphorylation has been best studied. Calcium dependent protein kinases, PKA and CaMK IV, activated by neuronal membrane depolarization, phosphorylate MECP2 at threonine residue T308 (corresponding to T320 in the longer MECP2 splicing isoform, MECP2_e1). Phosphorylation at T308 correlates with neuronal activity and inhibits binding of MECP2 to the nuclear receptor co-repressor complex (NCoR/SMRT) (Ebert et al. 2013). In resting neurons, MECP2 is phosphorylated at serine residue S80, which results in a decreased association of MECP2 with chromatin. Nuclear serine/threonine protein kinase HIPK2 phosphorylates MECP2 on serine residue S80 (Bracaglia et al. 2009). In activity-induced neurons, upon neuronal membrane depolarization, MECP2 S80 becomes dephosphorylated, and MECP2 acquires phosphorylation on serine S423 (corresponding to mouse Mecp2 serine S421). CaMK IV is one of the kinases that can phosphorylate MECP2 on S423. Phosphorylation of MECP2 at S423 increases MECP2 binding to chromatin (Zhou et al. 2006, Tao et al. 2009, Qiu et al. 2012). AURKB phosphorylates MECP2 at serine residue S423 in dividing adult neuronal progenitor cells (Li et al. 2014).
Besides binding to the NCoR/SMRT co-repressor complex (Lyst et al. 2013, Ebert et al. 2013), MECP2 binds the SIN3A co-repressor complex. This interaction involves the transcriptional repressor domain of MECP2 and the amino terminal part of the HDAC interaction domain (HID) of SIN3A. HDAC1 and HDAC2 are part of the SIN3A co-repressor complex that co-immunoprecipitates with MECP2 (Nan et al. 1998). While binding of MECP2 to SIN3A at target genes is associated with transcriptional repression, binding to CREB1 at target genes is associated with transcriptional activation (Chahrour et al. 2008, Chen et al. 2013). Function of MECP2 can be affected by binding to FOXG1, another gene mutated in Rett syndrome besides MECP2 and CDKL5 (Dastidar et al. 2012), and HTT (Huntingtin) (McFarland et al. 2013). The subnuclear localization of MECP2 may be affected by binding to the Lamin B receptor (LBR) (Guarda et al. 2009).
Evidence (PubMed): 17994015, 26239616, 19820693, 22262897, 23493374, 22357867, 20673872, 24238559, 17046689, 23770565, 25420914, 18511691, 19132145, 23770587, 19331822, 19225110, 24105466

Steps, following the curated links (steps without a link are placed after those that make their inputs):

1. p-S133-CREB1 binds MIR132 gene promoter
Based on studies in rat cells, activated CREB1 binds to evolutionarily conserved cAMP response elements (CREs) in the promoter region of the MIR132 gene, encoding microRNA miR-132 (Vo et al. 2005).
MIR132 gene + phospho-CREB dimer -> p-S133-CREB1:MIR132 gene
Location: nucleoplasm
Where:
  phospho-CREB dimer = complex of 2 p-S133-CREB1
  p-S133-CREB1: with O-phospho-L-serine at 133
  p-S133-CREB1:MIR132 gene = complex of MIR132 gene, phospho-CREB dimer
Evidence (PubMed): 16260724
Follows, from another pathway: Dimerization of p-S133-CREB1 (in NGF-stimulated transcription)
Followed by: step 2

2. MIR132 gene expression is stimulated by p-S133-CREB1
Based on studies in rat and mouse cells, CREB1 induces transcription of the MIR132 gene, encoding miR-132 microRNA (Vo et al. 2005, Lyu et al. 2016). Activation of CREB1 by phosphorylation at serine residue S133 in response to PTEN knockdown results in increased levels of miR-132 (Lyu et al. 2016).
MIR132 gene [nucleoplasm] -> miR-132 RISC [cytosol]
Activated by: p-S133-CREB1:MIR132 gene [nucleoplasm] (active unit: phospho-CREB dimer)
Where:
  miR-132 RISC = any of miR-132 Endonucleolytic RISC, miR-132 Nonendonucleolytic RISC
  miR-132 Endonucleolytic RISC = complex of TNRC6 (GW182), miR-132 Endonucleolytic Minimal RISC, MOV10
  TNRC6 (GW182) = any of TNRC6A, TNRC6B, TNRC6C
  miR-132 Endonucleolytic Minimal RISC = complex of miR-132 (MIR132), AGO2
  miR-132 Nonendonucleolytic RISC = complex of TNRC6 (GW182), MOV10, Argonaute1/3/4: miR-132
  Argonaute1/3/4: miR-132 = complex of miR-132 (MIR132), Nonendonucleolytic Argonaute
  Nonendonucleolytic Argonaute = any of AGO1, AGO3, AGO4
Evidence (PubMed): 16260724, 26843422
Followed by: step 3

3. MECP2 mRNA binds miR-132 RISC
MicroRNA miR-132 is complementary to the 3'UTR of long MECP2 transcripts (>10 kb), which are predominantly expressed in the brain. Based on studies in mice and rats, miR-132 reduces both mRNA and protein levels of MECP2 and was confirmed to be specific for MECP2 mRNA by the 3'UTR-luciferase reporter gene assay (Klein et al. 2007, Su et al. 2015).
miR-132 levels increase in response to BDNF signaling in a CREB-dependent way (Vo et al. 2005, Klein et al. 2007, Lyu et al. 2016). In patients with major depressive disorder, miR-132 levels are increased while MECP2 and BDNF levels are decreased (Su et al. 2015).
MECP2 mRNA + miR-132 RISC -> MECP2 mRNA:miR-132 RISC
Location: cytosol
Where:
  MECP2 mRNA = any of MECP2A mRNA, MECP2_e1 mRNA
  MECP2 mRNA:miR-132 RISC = complex of MECP2 mRNA, miR-132 RISC
Evidence (PubMed): 26239616, 17994015, 16260724, 26843422
Followed by: step 4

4. MECP2 mRNA translation is inhibited by miR-132
Based on studies in mice and rats, miR-132 reduces both mRNA and protein levels of MECP2. miR-132 is therefore expected to function in the context of the endonucleolytic RISC, and possibly also non-endonucleolytic RISC. MicroRNA miR-132 is complementary to the 3'UTR of long MECP2 transcripts (>10 kb), which are predominantly expressed in the brain (Klein et al. 2007, Su et al. 2015). Based on sequence similarity, human MECP2 mRNA is also predicted to be a miR-132 target.
MECP2 mRNA [cytosol] -> MECP2 [nucleoplasm]
Inhibited by: MECP2 mRNA:miR-132 RISC [cytosol] (active unit: miR-132 RISC)
Where:
  MECP2 = any of MECP2A, MECP2B
Evidence (PubMed): 26239616, 17994015
Leads on, in another pathway, to: MECP2 and SOX2 bind MIR137 gene (in Transcriptional Regulation by MECP2)

5. MECP2 binds FOXG1
Based on studies in mice, both isoforms of MECP2, MECP2_e1 and MECP2_e2, bind to transcription factor FOXG1, with MECP2_e2 binding more strongly. Increased expression of Mecp2_e2 may contribute to neuronal death and this function of Mecp2_e2 may be inhibited by FoxG1 (Dastidar et al. 2012). FOXG1 mutations can, in addition to MECP2 and CDKL5 mutations, also cause Rett syndrome (Ariani et al. 2008).
MECP2 + FOXG1 -> MECP2:FOXG1
Location: nucleoplasm
Where:
  MECP2:FOXG1 = complex of MECP2, FOXG1
Evidence (PubMed): 18571142, 22357867

6. MECP2 binds HTT
Based on studies in mice, MECP2 binds to HTT (Huntingtin), predominantly in the nucleus. Mutant HTT, containing expanded polyglutamine tract (polyQ), as seen in Huntington's disease, binds to MECP2 more strongly than the wild type protein. Mutant HTT was reported to increase MECP2-mediated repression of BDNF transcription, which could underlie BDNF downregulation observed in Huntington's disease (McFarland et al. 2013).
MECP2 [nucleoplasm] + HTT [nucleoplasm] -> MECP2:HTT [plasma membrane]
Where:
  MECP2:HTT = complex of MECP2, HTT
Evidence (PubMed): 24105466

7. MECP2 binds LBR
MECP2 and lamin B receptor (LBR) associate at the inner side of the nuclear envelope. The interaction involves the linker region of MECP2 and appears to happen in heterochromatin regions at the nuclear periphery (Guarda et al. 2009).
LBR [nuclear envelope] + MECP2 [nucleoplasm] -> MECP2:LBR [nuclear envelope]
Where:
  MECP2:LBR = complex of LBR, MECP2
Evidence (PubMed): 19331822

8. MECP2 is phosphorylated at S423
In resting neurons, MECP2 is phosphorylated at serine residue S80, which results in a decreased association of MECP2 with chromatin. In activity-induced neurons, upon neuronal membrane depolarization, MECP2 S80 becomes dephosphorylated, and MECP2 acquires phosphorylation on serine S423 (corresponding to mouse Mecp2 serine S421). CaMK IV is one of the kinases that can phosphorylate MECP2 on S423. Phosphorylation of MECP2 at S423 increases MECP2 binding to chromatin (Zhou et al. 2006, Tao et al. 2009, Qiu et al. 2012).
MECP2 + ATP -> ADP + p-S423-MECP2
Location: nucleoplasm
Enzyme or catalyst: Active CaMK IV,(CaMK II), calcium/calmodulin-dependent protein kinase activity (EC 2.7.11.17)
Where:
  p-S423-MECP2 = any of p-S423-MECP2_e2, p-S435-MECP2_e1
  p-S423-MECP2_e2: with O-phospho-L-serine at 423
  p-S435-MECP2_e1: with O-phospho-L-serine at 435
  Active CaMK IV,(CaMK II) = any of CAMK4:CALM1:4xCa2+, CaMKII-Ca2+/Calmodulin
  CAMK4:CALM1:4xCa2+ = complex of CAMK4, CALM1:4xCa2+
  CALM1:4xCa2+ = complex of 4 Ca2+, CALM1
  CaMKII-Ca2+/Calmodulin = complex of CAMK2 heteromer, CALM1:4xCa2+
  CAMK2 heteromer = complex of 4 p-CAMK2D, p-CAMK2G, 8 p-CAMK2A, p-CAMK2B
  p-CAMK2D, p-CAMK2G = any of p-T287-CAMK2D, p-T287-CAMK2G
  p-T287-CAMK2D: with O-phospho-L-threonine at 287
  p-T287-CAMK2G: with O-phospho-L-threonine at 287
  p-CAMK2A, p-CAMK2B = any of p-T286-CAMK2A, p-T287-CAMK2B
  p-T286-CAMK2A: with O-phospho-L-threonine at 286
  p-T287-CAMK2B: with O-phospho-L-threonine at 287
Evidence (PubMed): 22262897, 19225110, 17046689

9. MECP2 binds CREB1
Based on studies in mice, MECP2 forms a complex with CREB1 (Chahrour et al. 2008, Chen et al. 2013).
MECP2 + phospho-CREB dimer -> MECP2:p-S133-CREB1
Location: nucleoplasm
Where:
  MECP2:p-S133-CREB1 = complex of MECP2, phospho-CREB dimer
Evidence (PubMed): 18511691, 23493374
Follows, from another pathway: CREB1 gene expression is stimulated by MECP2 (in MECP2 regulates transcription factors)
Leads on, in another pathway, to: MECP2:CREB1 complex binds SLC2A3 gene (in MECP2 regulates neuronal receptors and channels); MECP2:CREB1 binds SST gene promoter (in MECP2 regulates transcription of neuronal ligands)

10. MECP2 binds the NCoR/SMRT complex
MECP2 binds the nuclear receptor co-repressor complex (NCoR/SMRT). This interaction is inhibited by MECP2 phosphorylation at threonine residue T308. The following NCoR/SMRT complex components were co-immunoprecipitated with MECP2: NCOR1, NCOR2, HDAC3, TBL1 (TBL1X), TBLR1 (TBL1XR1) and GPS2 (Lyst et al. 2013, Ebert et al. 2013). Direct interaction was confirmed between the transcriptional repressor domain of MECP2 and NCOR1, NCOR2, TBL1X and TBLR1 (Lyst et al. 2013). NCoR/SMRT complex consists of either NCOR1 (NCoR) or NCOR2 (SMRT), GPS2, HDAC3 and tetramers of either TBL1X or TBL1XR1 (Oberoi et al. 2011, reviewed by Watson et al. 2012).
MECP2 + NCoR/SMRT complex -> MECP2:NCoR/SMRT complex
Location: nucleoplasm
Inhibited by: Active PRKACA,CaMK IV
Where:
  NCoR/SMRT complex = any of NCOR1 complex, SMRT complex
  NCOR1 complex = complex of 2 HDAC3, TBL1 tetramer, TBL1R tetramer, 2 NCOR1:GPS2
  TBL1 tetramer, TBL1R tetramer = any of TBL1 tetramer, TBL1R tetramer
  TBL1 tetramer = complex of 2 TBL1 dimer
  TBL1 dimer = complex of 2 TBL1X
  TBL1R tetramer = complex of 2 TBL1R dimer
  TBL1R dimer = complex of 2 TBL1XR1
  NCOR1:GPS2 = complex of NCOR1, GPS2
  SMRT complex = complex of 2 SMRT:GPS2, 2 HDAC3, TBL1 tetramer, TBL1R tetramer
  SMRT:GPS2 = complex of GPS2, NCOR2
  MECP2:NCoR/SMRT complex = complex of MECP2, NCoR/SMRT complex
  Active PRKACA,CaMK IV = any of CAMK4:CALM1:4xCa2+, PRKACA
Evidence (PubMed): 23770587, 21240272, 23770565, 21925568

11. MECP2 is phosphorylated at T308
Calcium-dependent protein kinases, PKA and CaMK IV, activated by neuronal membrane depolarization, phosphorylate MECP2 at threonine residue T308. Only the PKA C-alpha isoform (PRKACA) was experimentally tested. T308 corresponds to T320 in the longer MECP2 splicing isoform, MECP2_e1 (MECP2B). Phosphorylation of MECP2 at threonine residue T308 is correlated with neuronal activity and inhibits binding of MECP2 to the nuclear receptor co-repressor complex (NCoR/SMRT) (Ebert et al. 2013).
MECP2 + ATP -> ADP + p-T308-MECP2
Location: nucleoplasm
Enzyme or catalyst: Active PRKACA,CaMK IV, calcium,diacylglycerol-dependent serine/threonine kinase activity (EC 2.7.11.13)
Where:
  p-T308-MECP2 = any of p-T308-MECP2_e2, p-T320-MeCP2_e1
  p-T308-MECP2_e2: with O-phospho-L-threonine at 308
  p-T320-MeCP2_e1: with O-phospho-L-threonine at 320
Evidence (PubMed): 23770587

12. AURKB phosphorylates MECP2 at S423
Based on studies in mice, AURKB phosphorylates MECP2 at serine residue S423 in dividing adult neuronal progenitor cells (Li et al. 2014).
MECP2 + ATP -> ADP + p-S423-MECP2
Location: nucleoplasm
Enzyme or catalyst: AURKB, protein serine/threonine kinase activity (EC 2.7.11.-)
Evidence (PubMed): 25420914

13. HIPK2 phosphorylates MECP2
Nuclear serine/threonine protein kinase HIPK2 phosphorylates MECP2 on serine residue S80 (Bracaglia et al. 2009). Phosphorylation of MECP2 at S80 correlates with low neuronal activity. Upon neuronal activation, calcium influx stimulates dephosphorylation at S80 (Tao et al. 2009).
MECP2 + ATP -> ADP + p-S80-MECP2
Location: nucleoplasm
Enzyme or catalyst: HIPK2, protein serine/threonine kinase activity (EC 2.7.11.-)
Where:
  p-S80-MECP2 = any of p-S80-MECP2_e2, p-S92-MECP2_e1
  p-S80-MECP2_e2: with O-phospho-L-serine at 80
  p-S92-MECP2_e1: with O-phospho-L-serine at 92
Evidence (PubMed): 19820693, 19225110
Leads on, in another pathway, to: MECP2 binds DGCR8 (in Transcriptional Regulation by MECP2)

14. MECP2 binds the SIN3A co-repressor complex
MECP2 binds the SIN3A co-repressor complex. This interaction involves the transcriptional repressor domain of MECP2 and the amino-terminal part of the HDAC-interaction domain (HID) of SIN3A. HDAC1 and HDAC2 are part of the SIN3A co-repressor complex that co-immunoprecipitates with MECP2. Presence of other components of the SIN3A co-repressor complex has not been tested (Nan et al. 1998). MECP2 is not an obligate component of the SIN3A corepressor complex (Klose et al. 2004).
3 MECP2 + SIN3A:HDAC1,HDAC2 dimers -> MECP2:SIN3A:HDAC1,HDAC2
Location: nucleoplasm
Where:
  SIN3A:HDAC1,HDAC2 dimers = any of SIN3A:HDAC1:HDAC2, SIN3A:HDAC1 homodimer, SIN3A:HDAC2 homodimer
  SIN3A:HDAC1:HDAC2 = complex of SIN3A, HDAC1:HDAC2
  HDAC1:HDAC2 = complex of HDAC2, HDAC1
  SIN3A:HDAC1 homodimer = complex of HDAC1 homodimer, SIN3A
  HDAC1 homodimer = complex of 2 HDAC1
  SIN3A:HDAC2 homodimer = complex of HDAC2 homodimer, SIN3A
  HDAC2 homodimer = complex of 2 HDAC2
  MECP2:SIN3A:HDAC1,HDAC2 = any of MECP2:SIN3A:HDAC1:HDAC2, MECP2:SIN3A:HDAC1, MECP2:SIN3A:HDAC2
  MECP2:SIN3A:HDAC1:HDAC2 = complex of MECP2, SIN3A:HDAC1:HDAC2
  MECP2:SIN3A:HDAC1 = complex of MECP2, SIN3A:HDAC1 homodimer
  MECP2:SIN3A:HDAC2 = complex of MECP2, SIN3A:HDAC2 homodimer
Evidence (PubMed): 9620804, 15322089

Members (32): AGO1, AGO2, AGO3, AGO4, AURKB, CALM1, CAMK2A, CAMK2B, CAMK2D, CAMK2G, CAMK4, CREB1, FOXG1, GPS2, HDAC1, HDAC2, HDAC3, HIPK2, HTT, LBR, MECP2, MIR132, MOV10, NCOR1, NCOR2, PRKACA, SIN3A, TBL1X, TBL1XR1, TNRC6A, TNRC6B, TNRC6C